ZBTB2 (zinc finger and BTB domain containing 2)
Homo sapiens, TRRUST v2

Content: regulatory links found by sentence-based text mining and checked by hand

Activated targets (1):
- MDM2 (MDM2 proto-oncogene): PMID 19380588

Repressed targets (3):
- ARF1 (ARF GTPase 1): PMID 19380588
- CDKN1A (cyclin dependent kinase inhibitor 1A): PMID 19380588
- TP53 (tumor protein p53): PMID 19380588
